Several Proposed important schematic signaling pathways for Gankyrin in tumorigenesis
Gankyrin as a potential target for tumor therapy: evidence and perspectives. Haixai Li, et al. Am J Transl Res. 2018;10(7):1949-1960. PMC6079124, F1

Several Proposed important schematic signaling pathways for Gankyrin in tumorigenesis. Abnormal expression of Gankyrin affects tumorigenesis process, such as cell proliferation, invasion, metastasis and apoptosis by RhoA/Rock/PTEN/PI3K/AKT pathway or other signaling cascades. Abbreviation: IL-1β: Interleukin 1 beta; IRAK-1: Interleukin-1 receptor associated kinase 1; RhoA: Ras homolog gene family, member A; ROCK: Rho-associated protein kinase; PTEN: Phosphatase and tensin homolog; CDK: Cyclin-dependent kinase; IL-6: Interleukin 6; JAK2: Janus kinase 2; STAT3: signal transducer and activator of transcription 3; NFκB: nuclear factor kappa light chain enhancer of activated B cells; RelA: Transcription factor p65, also known as nuclear factor NF-kappa-B p65 subunit.

Automatic matches of the figure's words to Homo sapiens gene names (unchecked): CTNNB1, IRAK1, IL1B, RHOA, RELA, PTEN, JAK2, STAT3
